Reaction: 4-Coumaroyl-CoA + Tyramine <-> Coenzyme A + N-p-Coumaroyltyramine (SABIO-RK)
MetaNetX Reaction: MNXR172605

Oryza sativa: Acyltransferases (EC 2.3.1), TBT1 (Q2R0K3). Source: Evolutionarily Distinct BAHD N-Acyltransferases Are Responsible for Natural Variation of Aromatic Amine Conjugates in Rice (PMID 27354554).
  - 4-Coumaroyl-CoA + Tyramine => N-p-Coumaroyltyramine + Coenzyme A; tissue seed; rate law Michaelis-Menten; recombinant; pH 7.4, 37 °C; kcat/Km(Tyramine) 1.59e+05 M^-1 s^-1, concentration(Tyramine) 0 to 0.0008 M, concentration(4-Coumaroyl-CoA) 0.0005 M, kcat 2.39 ± 0.13 s^-1, Km(Tyramine) 1.5e-05 ± 4.2e-06 M